MNXR111094: L-cysteine:[enzyme]-cysteine sulfurtransferase

Reaction: L-alanine + [Enzyme]-S-sulfanylcysteine = L-cysteine + [Enzyme]-cysteine
Mass and charge balanced.
EC numbers: 2.8.1.7 (cysteine desulfurase)

The same reaction in each source database:
- KEGG R07460 (L-cysteine:[enzyme]-cysteine sulfurtransferase): [Enzyme]-cysteine + L-Cysteine <=> [Enzyme]-S-sulfanylcysteine + L-Alanine
